SynGO synapse annotation of Rph3a
GO-CAM causal activity model. Organism: Rattus norvegicus.
Rationale: immunogold EM shows specific labeling of synaptic vesicles, not mitochondria or postsynaptic structures 1/9/2017 pim - Extrinsic component derived from calcium-bound C2 domains mediate interactions with phospholipid bilayers.. Experimental description: legend/m&m
Gene products: Rph3a

Annotated activities:
1. activity of Rph3a [electron microscopy, immunodetection assay: PMID 8060298]
   occurs in: extrinsic component of synaptic vesicle membrane (part of cholinergic synapse) [PMID 8060298]
2. activity of Rph3a [electron microscopy, immunodetection assay: PMID 8060298]
   occurs in: extrinsic component of synaptic vesicle membrane (part of neuromuscular junction) [PMID 8060298]